FPG1 Scer putative cell wall protein
GO-CAM causal activity model. Organism: Saccharomyces cerevisiae S288C.

Activities:
1. activity of S000145155 [no data found: GO_REF:0000015]
   occurs in: fungal-type cell wall [PMID 21425329]
   part of: biological_process [GO_REF:0000015]

Gene products: S000145155